USP15 (ubiquitin specific peptidase 15)
Signalling relations curated in SPIKE. Organism: Homo sapiens.

- Upstream: COP9 activates (+) the regulation of SCF by USP15 by physical interaction, acting on USP15 [Wei 2008, PMID 18926707]
- Upstream: COP9 activates (+) the regulation of RBX1 by USP15 by physical interaction, acting on USP15 [Wei 2008, PMID 18926707]
- Upstream: ATR regulates (effect not stated) USP15 by phosphorylation. QIN [Mu 2007, PMID 17478428]
- Downstream: USP15 activates (+) SCF by deubiqitination, acting on RBX1 [Wei 2008, PMID 18926707]
- Downstream: USP15 activates (+) RBX1 by deubiqitination [Wei 2008, PMID 18926707]
- Interacts with: ME2 (Y2H) [PMID 17145710]; FAM107A (Y2H) [PMID 17145710, 17353931]; HDAC3 (Y2H) [PMID 17145710]; UBE2G2 (Y2H) [PMID 17145710, 17353931]; PHB2 (Y2H) [PMID 17145710, 17353931]; CD40 (Y2H) [PMID 17145710, 17353931]; DFFA (Y2H) [PMID 17145710, 17353931]; CFLAR (Y2H) [PMID 17145710, 17353931]; COP9 (IP) [PMID 18926707]; SIL1 (IP) [PMID 17353931]